cicaprost
Homo sapiens, Comparative Toxicogenomics Database, MeSH C043867

Cicaprost results in decreased expression of protein:
- EDN1 (PMID 12391278)

Cicaprost affects the localization of protein:
- PTGIR (PMID 11895442)

Interactions in context:
- cicaprost promotes the reaction [PTGIR protein binds to GNAQ protein] (PMID 11895442)
- cicaprost promotes the reaction [PTGIR protein binds to GNAS protein] (PMID 11895442)
- GNAS protein promotes the reaction [[cicaprost results in increased activity of PTGIR protein] which results in increased abundance of Cyclic AMP] (PMID 11895442)
- [cicaprost results in increased activity of PTGIR protein] which results in increased abundance of Calcium (PMID 11895442)
- [cicaprost results in increased activity of PTGIR protein] which results in increased abundance of Cyclic AMP (PMID 11895442)
- cicaprost inhibits the reaction [Lipopolysaccharides results in increased expression of TNF] (PMID 9298541)

Effects on cell and tissue processes:
- cicaprost results in decreased cell chemotaxis, in Neutrophils (PMID 8680723)
- [cicaprost results in decreased cell chemotaxis] which results in increased abundance of Cyclic AMP, in Neutrophils (PMID 8680723)
